PLAGL2: pathway-derived functional interactions
Reactome functional interaction network. Organism: Homo sapiens.

PLAGL2 is acted on by [expression control] TAF1.